The mechanism by which Iso inhibits RANKL-induced osteoclastogenesis
Mechanisms of isorhamnetin inhibition of osteoclast differentiation: insights from molecular dynamics simulations and in vitro/in vivo experiments. Yi Zhou, et al. Front Pharmacol. 2025;16(NA). PMC12066772, F16

Schematic illustration of the mechanism by which Iso inhibits RANKL-induced osteoclastogenesis. Iso competes for binding with RANKL-RANK, thereby interfering with their interaction. Furthermore, Iso inhibits the phosphorylation of key signaling pathways, including MAPK, NF-κB/PI3K-AKT, and Ca2+ pathways, as well as calcium ion channels. This interference results in the reduced self-transcription of NFATc1 and a subsequent downregulation of OC-specific genes. Collectively, these findings suggest that Iso impedes osteoclastogenesis by blocking RANKL-RANK binding and inhibiting the transcriptional activation of NFATc1. This image was drawn using the Figdraw platform

Text mining of the figure suggests these Homo sapiens genes: TRAF6, NFATC1, MMP9, CTSK
